Pathway figure: This study
Paper: Tyrosinase-Deficient Skin Melanophore Lineage in Xenopus tropicalis Tadpoles Shows Strong Autofluorescence. Yuyan Jiang, et al. Int J Mol Sci. 2026 Feb;27(3). PMC12897640, F8

Caption: Summary of this study. In X. tropicalis, genetic (Tyr knockout) and chemical (PTU treatment) induction of tyrosinase deficiency both block the melanin synthesis and produce mutant melanophores (MMs) exhibiting the albino phenotype. Both types of MMs show strong autofluorescence under GFP filter. Critically, the leucophores of killifish and the xanthophores of zebrafish also show autofluorescence under the GFP filter, and their fluorescent pigment synthesis relies on the Gch2-mediated pterine biosynthesis. Furthermore, knockout of Gch2 in X. tropicalis abolished the autofluorescence of tyrosinase-deficiency-induced MMs, demonstrating that the synthesis of fluorescent pigments in these distinct pigment cell types shares a conventional pathway. The pterine synthesis pathway is constructed by three major processes: H4-biopterin (BH4) is synthesized de novo from GTP (Guanosine Triphosphate) under the catalysis of Gch2. Concurrently, the intermediate product 6-pyruvoyl-H4pterin is converted into Drosopterin and Sepiapterin. Furthermore, Sepiapterine can be transformed into 7-oxobiopterin and other pterine compounds
